A compound

Properties
Formula: C42H45O21R2

Reactions
UDP-glucose + Anthocyanidin 3-O-[2-O-(4-coumaroyl)-alpha-L-rhamnosyl-(1->6)-beta-D-glucoside] <=> UDP + this compound (R10264, EC 2.4.1.296)

This compound is Anthocyanidin 3-O-[2-O-(4-coumaroyl)-alpha-L-rhamnosyl-(1->6)-beta-D-glucoside] 5-O-beta-D-glucoside.
KEGG compound C20473

Comment
Generic compound in reaction hierarchy

Cross-references
PubChem: 163312210
